Cds2, CDP-diacylglycerol synthase (phosphatidate cytidylyltransferase) 2 (Rattus norvegicus)
============================================================

Lipid-related gene in the LIPID MAPS Proteome Database (LMP012857). Gene ID 114101. UniProt Q91XU8.

Alternate names: phosphatidate cytidylyltransferase 2; CDS 2; CDP-DG synthase 2; CDP-DAG synthase 2; CDP-DG synthetase 2; CDP-diglyceride synthase 2; CDP-diglyceride synthetase 2; CDP-diacylglycerol synthase 2; CDP-diglyceride pyrophosphorylase 2; CTP:phosphatidate cytidylyltransferase 2;
Map Location: 3q36
EC Number: 2.7.7.41
Summary: mitochondrial membrane protein that is important for the biosynthesis of phosphatidylglycerol and phosphatidylinositol [RGD, Feb 2006]
Catalytic Activity: CTP + phosphatidate = diphosphate + CDP- diacylglycerol.
Function: Provides CDP-diacylglycerol, an important precursor for the synthesis of phosphatidylinositol, phosphatidylglycerol, and cardiolipin
Pathway: Phospholipid metabolism; CDP-diacylglycerol biosynthesis; CDP-diacylglycerol from sn-glycerol 3-phosphate: step 3/3.
Similarity: Belongs to the CDS family
Subcellular Location: Mitochondrion inner membrane ; Multi-pass membrane protein ; Matrix side .
KEGG pathways: Glycerophospholipid metabolism; Metabolic pathways; Phosphatidylinositol signaling system
Reactome pathways: Glycerophospholipid biosynthesis; Metabolism; Metabolism of lipids and lipoproteins; Phospholipid metabolism; Synthesis of PG
GO function: phosphatidate cytidylyltransferase activity (IEA)
GO process: CDP-diacylglycerol biosynthetic process (IEA)
GO component: endoplasmic reticulum (IEA); integral component of membrane (IEA); mitochondrial inner membrane (IEA)
Domains: Phosphatidate cytidylyltransferase; Phosphatidate cytidylyltransferase, eukaryota